One subsystem of Larocque2014 - Clostridium metabolic network reconstruction (BioModels MODEL1407050000), a genome-scale metabolic model of Clostridioides difficile 630: 6 reactions.

- L-leucine + 2-oxoglutarate => L-glutamate + 4-methyl-2-oxopentanoate in the cytosol. L-Leucine:2-oxoglutarate aminotransferase (EC 2.6.1.42), no gene assigned.
- NADH + H+ + 4-methyl-2-oxopentanoate => NAD+ + (R)-2-hydroxyisocaproate in the cytosol. 2-hydroxyisocaproate dehydrogenase, no gene assigned.
- CoA + (R)-2-hydroxyisocaproate => H2O + (R)-2-hydroxyisocaproyl-CoA in the cytosol. 2-hydroxyisocaproate CoA transferase, no gene assigned.
- 3 H+ + (R)-2-hydroxyisocaproyl-CoA => H2O + 2-Isocaprenoyl-CoA in the cytosol. 2-hydroxyisocaproyl-CoA dehydratase, no gene assigned.
- NADH + H+ + 2-Isocaprenoyl-CoA => NAD+ + Isocaproyl-CoA in the cytosol. acyl-CoA dehydrogenase, no gene assigned.
- H2O + Isocaproyl-CoA => CoA + 4 H+ + Isocaproate in the cytosol. Isocaprenoyl-CoA CoA transferase, no gene assigned.

Subsystem: Leucine Fermentation